Enzyme: Src
Organism: Mus musculus
Source: iPTMnet
Note: the organism is that of the substrates

Substrates (phosphorylation sites) (5):
- Oprm1 (opioid receptor, mu 1): Y336 (RLIMS-P); PMID 19029294
- Src (src proto-oncogene, non-receptor tyrosine kinase): Y418 (UniProt); PMID 22801373
- Pdha1 (pyruvate dehydrogenase E1 alpha 1): Y289 (RLIMS-P); PMID 26848621
- Bcar1 (breast cancer anti-estrogen resistance 1): Y119 (SIGNOR); Y169 (SIGNOR); Y183 (SIGNOR); Y196 (SIGNOR); Y238 (SIGNOR); Y253 (SIGNOR); Y271 (SIGNOR); Y291 (SIGNOR); Y366 (SIGNOR); Y376 (SIGNOR); Y391 (SIGNOR); Y657 (SIGNOR); PMID 12972425
- Dab1 (disabled 1): Y185 (SIGNOR); Y198 (SIGNOR); Y220 (SIGNOR); Y232 (SIGNOR); PMID 11279201
